Ephrin signaling

Organism: Homo sapiens
Source: Reactome R-HSA-3928664

Parent pathway: EPH-Ephrin signaling

The interaction between ephrin (EFN) ligands and EPH receptors results not only in forward signaling through the EPH receptor, but also in 'reverse' signaling through the EFN ligand itself. Reverse signaling through EFNB is required for correct spine morphogenesis and proper path-finding of corpus callosum and dorsal retinal axons. The molecular mechanism by which EFNBs transduce a reverse signal involves phosphorylation of multiple, conserved tyrosines on the intracellular domain of B-type ephrins, facilitating binding of the SH2/SH3 domain adaptor protein GRB4 and subsequent cytoskeletal remodeling (Bruckner et al. 1997, Cowan & Henkemeyer 2001, Lu et al. 2001). The other mechanism of reverse signaling involves the C-terminus PSD-95/Dlg/ZO-1 (PDZ)-binding motif of EFNBs which recruits various PDZ domain containing proteins. Phosphorylation and PDZ-dependent reverse signaling by ephrin-B1 have each been proposed to play important roles in multiple contexts in development and disease (Bush & Soriano 2009).
PMID: 9054357, 11301003, 19515977, 11557983

Steps, following the curated links (steps without a link are placed after those that make their inputs):

1. EFNBs bind SFKs
Src-family kinases (SFKs) are required for ephrinB (EFNB)-mediated axon guidance and angiogenic responses in endothelial cells. Following interaction with their cognate EPHB receptors and formation of circular tetramers and higher order clusters, EFNBs recruit SFKs and become tyrosine phosphorylated on the cytoplasmic tail. SFK recruitment and activation represents one of the first events in EFNB reverse signaling (Palmer et al. 2002).
Equation: EPHBs:EFNBs [plasma membrane] + SRC,FYN [cytosol] → EPHBs:EFNBs:SRC,FYN [plasma membrane]
Where:
  EPHBs:EFNBs = complex of EPHBs, EFNBs
  EPHBs = any of EPHB1, EPHB2, EPHB3, EPHB4, EPHB6
  EFNBs = any of EFNB1, EFNB2, EFNB3
  SRC,FYN = any of Fyn, SRC-1
  EPHBs:EFNBs:SRC,FYN = complex of EPHBs:EFNBs, SRC,FYN
PMID: 11983165
Next: step 2

2. SFKs phosphorylate EFNBs
The Src-family kinases (SFKs) SRC and FYN, colocalised with ephrinBs (EFNBs) at the membrane, are required for EFNB phosphorylation. The cytoplasmic domains of all three EFNBs consist of five conserved tyrosine residues of which three undergo phosphorylation. Electrospray tandem mass spectrometry and site-directed mutagenesis identified tyrosines 312, 317, and 331 (human 324, 329 and 343) of EFNB1 as phosphorylation sites (Kalo et al. 2001, Palmer et al. 2002).
Equation: EPHBs:EFNBs:SRC,FYN [plasma membrane] + 3 ATP [cytosol] → 3 ADP [cytosol] + EPHBs:p-3Y-EFNBs:SRC,FYN [plasma membrane]
Catalysed by: EPHBs:EFNBs:SRC,FYN [plasma membrane], protein tyrosine kinase activity (active unit: SRC,FYN) (EC 2.7.10.2)
Where:
  EPHBs:p-3Y-EFNBs:SRC,FYN = complex of EPHBs:p-3Y-EFNBs, SRC,FYN
  EPHBs:p-3Y-EFNBs = complex of EPHBs, p-3Y-EFNBs
  p-3Y-EFNBs = any of p-Y311,Y316,Y330-EFNB2, p-EFNB3, p-EFNB1
  p-Y311,Y316,Y330-EFNB2: with O4'-phospho-L-tyrosine at 311, O4'-phospho-L-tyrosine at 316, O4'-phospho-L-tyrosine at 330
  p-EFNB3: with O4'-phospho-L-tyrosine at 318, O4'-phospho-L-tyrosine at 323, O4'-phospho-L-tyrosine at 337
  p-EFNB1: with O4'-phospho-L-tyrosine at 324, O4'-phospho-L-tyrosine at 329, O4'-phospho-L-tyrosine at 343
PMID: 11983165, 11466320
Next: step 3

3. p-EFNB binds GRB4
Unlike EPH receptors, ephrinBs (EFNBs) do not possess intrinsic catalytic activity and thus rely on the recruitment of signaling molecules to signal. Phosphorylated ephrinB (p-EFNB) provides docking site for the SH2/SH3 domain-containing adapter protein cytoplasmic protein NCK2 (NCK2 aka GRB4) (Cowan & Henkemeyer 2001). GRB4 is able to bind to phosphotyrosines in EFNBs through their SH2 domains and 'PxxP' motifs through their SH3 domains. It has been postulated that GRB4 acts as a bridge between EFNBs and G protein-coupled receptor kinase interacting protein (GIT) 1 and Rac at synapses (Segura et al. 2007).
Equation: NCK2 [cytosol] + EPHBs:p-3Y-EFNBs:SRC,FYN [plasma membrane] → EPHBs:p-3Y-EFNBs:SRC,FYN:GRB4 [plasma membrane]
Where:
  EPHBs:p-3Y-EFNBs:SRC,FYN:GRB4 = complex of NCK2, EPHBs:p-3Y-EFNBs:SRC,FYN
PMID: 11557983, 17310244
Next: step 4

4. SFKs phosphorylate GIT1
G-protein-coupled receptor kinase-interacting protein 1 (GIT1) has been shown to be critical for spine morphogenesis and synapse formation through assembling and targeting multiprotein signaling complexes, which contain important actin regulators including PIX, Rac GEF, and PAK, between the sub-cellular compartments (Zhang et al. 2003). Activation of ephrinBs (EFNBs) by EPHB receptors may lead to the phosphorylation of GIT1 on Tyr392 (in humans Tyr385, based on sequence similarity). The Src-family kinases (SFKs) recruited to EFNB expression domains are involved in this phosphorylation. Tyr392 in the N-terminal of the SLD domain is required for GIT1s binding to the SH2 domain of GRB4 (Segura et al. 2007).
Equation: GIT1 + ATP → ADP + p-Y383-GIT1
Takes place in: cytosol
Catalysed by: EPHBs:EFNBs:SRC,FYN [plasma membrane], protein tyrosine kinase activity (active unit: SRC,FYN) (EC 2.7.10.2)
Where:
  p-Y383-GIT1: with O4'-phospho-L-tyrosine at 383
PMID: 17310244, 12695502
Next: step 5

5. EFNB:GRB4 binds GIT1
G-protein-coupled receptor kinase-interacting protein 1 (GIT1) is enriched in both presynaptic and postsynaptic terminals and after phosphorylation is targeted to the synapse by binding to cytoplasmic protein GRB4 (NCK2 aka GRB4). GRB4 binds by its SH2 domain to Tyr392 (Human Tyr383) in the synaptic localization domain (SLD) of GIT1. GIT1 acts as an adapter protein by providing docking site for beta-PIX (PAK interacting exchange factor) and serves to localize Rac activity (Segura et al. 2007, Zhang et al. 2003).
Equation: EPHBs:p-3Y-EFNBs:SRC,FYN:GRB4 [plasma membrane] + p-Y383-GIT1 [cytosol] → EPHBs:p-3Y-EFNBs:SRC,FYN:GRB4:p-GIT1 [plasma membrane]
Where:
  EPHBs:p-3Y-EFNBs:SRC,FYN:GRB4:p-GIT1 = complex of EPHBs:p-3Y-EFNBs:SRC,FYN:GRB4, p-Y383-GIT1
PMID: 17310244, 12695502
Next: step 6

6. GIT1 binds bPIX
p-21-activated kinase (PAK) interacting exchange factor (beta-PIX, bPIX aka ARHGEF7) is a Rac guanine nucleotide exchange factor that acts downstream of GIT1 to affect spine morphology and synapse formation. Endogenous bPIX is present in hippocampal neurons and is targeted to the synapses by binding to GIT1. bPIX serves as an exchange factor for Rac and a binding protein for a Rac effector, PAK (Zhang et al. 2003).
Equation: ARHGEF7 [cytosol] + EPHBs:p-3Y-EFNBs:SRC,FYN:GRB4:p-GIT1 [plasma membrane] → EPHBs:p-3Y-EFNBs:SRC,FYN:GRB4:p-GIT1:ARHGEF7 [plasma membrane]
Where:
  EPHBs:p-3Y-EFNBs:SRC,FYN:GRB4:p-GIT1:ARHGEF7 = complex of ARHGEF7, EPHBs:p-3Y-EFNBs:SRC,FYN:GRB4:p-GIT1
PMID: 12695502
Next: step 7

7. bPIX exchanges GTP for GDP on RAC, activating it
p-21-activated kinase (PAK) interacting exchange factor (beta-PIX, bPIX aka ARHGEF7) a Rac GEF localised at the dendritic spines, activates Rac by exchanging GDP for GTP.
Equation: RAC1:GDP [plasma membrane] + GTP [cytosol] + EPHBs:p-3Y-EFNBs:SRC,FYN:GRB4:p-GIT1:ARHGEF7 [plasma membrane] → GDP [plasma membrane] + EPHBs:p-3Y-EFNBs:SRC,FYN:GRB4:p-GIT1:ARHGEF7:RAC1:GTP [plasma membrane]
Catalysed by: EPHBs:p-3Y-EFNBs:SRC,FYN:GRB4:p-GIT1:ARHGEF7 [plasma membrane], guanyl-nucleotide exchange factor activity (active unit: ARHGEF7)
Where:
  RAC1:GDP = complex of GGC-PalmC-RAC1, GDP
  GGC-PalmC-RAC1: with S-palmitoyl-L-cysteine at 178, S-geranylgeranyl-L-cysteine at 189
  EPHBs:p-3Y-EFNBs:SRC,FYN:GRB4:p-GIT1:ARHGEF7:RAC1:GTP = complex of RAC1:GTP, EPHBs:p-3Y-EFNBs:SRC,FYN:GRB4:p-GIT1:ARHGEF7
  RAC1:GTP = complex of GGC-PalmC-RAC1, GTP
PMID: 12695502
Next: step 8

8. PAK binds RAC and bPIX
Serine/threonine-protein kinases PAK1, 2 and 3 (PAK1,2,3) serve as downstream effectors of RACs in regulating spine and synapse formation. Once activated, Ras-related C3 botulinum toxin substrate 1 (RAC1) binds to a variety of downstream effector proteins. Among the most well characterized effectors are PAKs. In addition to binding active RAC, PAKs also directly bind p-21-activated kinase (PAK) interacting exchange factor (beta-PIX, bPIX aka ARHGEF7) (Zhang et al. 2005).
Equation: PAK1/3, 2 [cytosol] + EPHBs:p-3Y-EFNBs:SRC,FYN:GRB4:p-GIT1:ARHGEF7:RAC1:GTP [plasma membrane] → EPHBs:p-3Y-EFNBs:SRC,FYN:GRB4:p-GIT1:ARHGEF7:RAC1:GTP:PAK1,3 [plasma membrane]
Where:
  PAK1/3, 2 = any of PAK1, PAK3, PAK2
  EPHBs:p-3Y-EFNBs:SRC,FYN:GRB4:p-GIT1:ARHGEF7:RAC1:GTP:PAK1,3 = complex of PAK1/3, 2, EPHBs:p-3Y-EFNBs:SRC,FYN:GRB4:p-GIT1:ARHGEF7:RAC1:GTP
PMID: 15800193
Next: step 9

9. PAKs autophosphorylate
PAK is also locally activated in the synapse. PAK1 needs autophosphorylation for complete activation. PAK1 is autophosphorylated at several sites, but serine 144 (S144) in the GTPase-binding domain and threonine 423 (T423) in the activation loop are the two conserved sites that regulate the catalytic activity (Bokoch 2003).
Equation: EPHBs:p-3Y-EFNBs:SRC,FYN:GRB4:p-GIT1:ARHGEF7:RAC1:GTP:PAK1,3 [plasma membrane] + 2 ATP [cytosol] → EPHBs:p-3Y-EFNBs:SRC,FYN:GRB4:p-GIT1:ARHGEF7:RAC1:GTP:p-PAK1,3 [plasma membrane] + 2 ADP [cytosol]
Catalysed by: EPHBs:p-3Y-EFNBs:SRC,FYN:GRB4:p-GIT1:ARHGEF7:RAC1:GTP:PAK1,3 [plasma membrane], protein serine/threonine kinase activity (active unit: PAK1/3, 2) (EC 2.7.11.-)
Where:
  EPHBs:p-3Y-EFNBs:SRC,FYN:GRB4:p-GIT1:ARHGEF7:RAC1:GTP:p-PAK1,3 = complex of p-PAK1/3, 2, EPHBs:p-3Y-EFNBs:SRC,FYN:GRB4:p-GIT1:ARHGEF7:RAC1:GTP
  p-PAK1/3, 2 = any of p-S144,T423-PAK1, p-PAK3, p-S141,T402-PAK2
  p-S144,T423-PAK1: with O-phospho-L-serine at 144, O-phospho-L-threonine at 423
  p-PAK3: with O-phospho-L-serine at 154, O-phospho-L-threonine at 436
  p-S141,T402-PAK2: with O-phospho-L-serine at 141, O-phospho-L-threonine at 402
PMID: 15800193, 12676796
Next: step 10

10. PAKs phosphorylate MLC
Myosin II regulatory light chain (MLC) acts downstream of serine/threonine-protein kinase PAK (PAK) to mediate its effect on spine morphogenesis and excitatory synapse formation. PAK directly phosphorylates MLC on serine 19. MLC phosphorylation could promote dendritic spine morphogenesis by stabilizing the actin network at this site (Zhang et al. 2005).
Equation: MYL12A + ATP → p-S19-MYL12A + ADP
Takes place in: cytosol
Catalysed by: EPHBs:p-3Y-EFNBs:SRC,FYN:GRB4:p-GIT1:ARHGEF7:RAC1:GTP:p-PAK1,3 [plasma membrane], protein serine/threonine kinase activity (active unit: p-PAK1/3, 2) (EC 2.7.11.-)
Where:
  p-S19-MYL12A: with O-phospho-L-serine at 19
PMID: 10047984, 15800193

11. EFNBs bind SDCBP
Activation of ephrin-B1 (EFNB1) and ephrin-B2 (EFNB2) by postsynaptic EPHB receptors initiates presynaptic differentiation and causes increases in the density of presynaptic release sites. The EPHB-EFNB interaction recruits the adaptor protein syntenin-1 (SDCBP) through the PDZ-binding domain of EFNBs. SDCBP colocalizes with EFNB1 and EFNB2 at synaptic contacts and knockdown of EFNBs leads to a reduction in the number of synaptic contacts. SDCBP provides a direct link by which EFNB can associate with a protein complex involved in the recruitment and regulation of presynaptic vesicles. McClelland et al. suggest a model whereby SDCBP recruits multidomain scaffolding molecules that enables the clustering of synaptic vesicles including ERC2/CAST1, RIM1 and Rab synaptic vesicle proteins (McClelland et al. 2009).
Equation: EPHBs:EFNBs [plasma membrane] + SDCBP [cytosol] → EPHBs:EFNBs:SDCBP [plasma membrane]
Where:
  EPHBs:EFNBs:SDCBP = complex of EPHBs:EFNBs, SDCBP
PMID: 19915143

Members (19): ARHGEF7, EFNB1, EFNB2, EFNB3, EPHB1, EPHB2, EPHB3, EPHB4, EPHB6, FYN, GIT1, MYL12A, NCK2, PAK1, PAK2, PAK3, RAC1, SDCBP, SRC